Organism: Rhodobacter capsulatus (strain ATCC BAA-309 / NBRC 16581 / SB1003)

Member: Spheroidene monooxygenase, gene crtA (RCAP_rcc00678), UniProt P17055, EC 1.14.15.9
  spheroidene + 4 reduced [2Fe-2S]-[ferredoxin] + 2 O2 + 4 H(+) => spheroiden-2-one + 4 oxidized [2Fe-2S]-[ferredoxin] + 3 H2O [RHEA:33027] PMID:19136077
  spirilloxanthin + 4 reduced [2Fe-2S]-[ferredoxin] + 2 O2 + 4 H(+) = 2-oxospirilloxanthin + 4 oxidized [2Fe-2S]-[ferredoxin] + 3 H2O [RHEA:33039] PMID:19136077
  2-oxospirilloxanthin + 4 reduced [2Fe-2S]-[ferredoxin] + 2 O2 + 4 H(+) = 2,2'-dioxospirilloxanthin + 4 oxidized [2Fe-2S]-[ferredoxin] + 3 H2O [RHEA:33035] PMID:19136077
  spheroidene + 2 reduced [2Fe-2S]-[ferredoxin] + O2 + 2 H(+) => 2-hydroxyspheroidene + 2 oxidized [2Fe-2S]-[ferredoxin] + H2O [RHEA:49328] PMID:19136077
  2-hydroxyspheroidene + 2 reduced [2Fe-2S]-[ferredoxin] + O2 + 2 H(+) => 2,2-dihydroxyspheroidene + 2 oxidized [2Fe-2S]-[ferredoxin] + H2O [RHEA:49332] PMID:19136077
  2,2-dihydroxyspheroidene => spheroiden-2-one + H2O [RHEA:49336] PMID:19136077
  spirilloxanthin + 2 reduced [2Fe-2S]-[ferredoxin] + O2 + 2 H(+) = 2-hydroxyspirilloxanthin + 2 oxidized [2Fe-2S]-[ferredoxin] + H2O [RHEA:49340] PMID:19136077
  2-hydroxyspirilloxanthin + 2 reduced [2Fe-2S]-[ferredoxin] + O2 + 2 H(+) = 2,2-dihydroxyspirilloxanthin + 2 oxidized [2Fe-2S]-[ferredoxin] + H2O [RHEA:49344] PMID:19136077
  2,2-dihydroxyspirilloxanthin = 2-oxospirilloxanthin + H2O [RHEA:49348] PMID:19136077
  2-oxospirilloxanthin + 2 reduced [2Fe-2S]-[ferredoxin] + O2 + 2 H(+) = 2'-hydroxy-2-oxospirilloxanthin + 2 oxidized [2Fe-2S]-[ferredoxin] + H2O [RHEA:49352] PMID:19136077
  2'-hydroxy-2-oxospirilloxanthin + 2 reduced [2Fe-2S]-[ferredoxin] + O2 + 2 H(+) = 2',2'-dihydroxy-2-oxospirilloxanthin + 2 oxidized [2Fe-2S]-[ferredoxin] + H2O [RHEA:49356] PMID:19136077
  2',2'-dihydroxy-2-oxospirilloxanthin = 2,2'-dioxospirilloxanthin + H2O [RHEA:49360] PMID:19136077
  Cofactors: heme
  Evidence for the pathway: curator inference (PMID:19136077)
Member: Acyclic carotenoid 1,2-hydratase, gene crtC (RCAP_rcc00682), UniProt P17058, EC 4.2.1.131
  rhodopin = all-trans-lycopene + H2O [RHEA:31607] PMID:12745254
  1,1'-dihydroxy-1,1',2,2'-tetrahydrolycopene = rhodopin + H2O [RHEA:31611] PMID:12745254
  Function: Involved in the biosynthesis of carotenoids spheroidene and spirilloxanthin. Catalyzes the hydration of neurosporene to the corresponding hydroxylated carotenoids 1-HO-neurosporene and that of lycopene to 1-HO-lycopene. It exhibits negligible activity in converting HO-neurosporene, HO-lycopene, or any other derivative such as spheroidene, 1-HO-3,4-didehydrolycopene.
Member: Hydroxyneurosporene desaturase, gene crtD (RCAP_rcc00683), UniProt P17059, EC 1.3.99.27
  rhodopin + A = (3E)-3,4-didehydrorhodopin + AH2 [RHEA:30919]
  Function: Catalyzes the introduction of C-3,4 double bonds into 1-hydroxyneurosporene (1-HO-Neu) to yield demethylspheroidene (DMS).
Member: Demethylspheroidene O-methyltransferase, gene crtF (RCAP_rcc00685), UniProt D5AP78, EC 2.1.1.210
  demethylspheroidene + S-adenosyl-L-methionine = spheroidene + S-adenosyl-L-homocysteine + H(+) [RHEA:30903] PMID:12770713
  Function: Methyltransferase that mediates the O-methylation of 1-hydroxy carotenoids. Converts hydroxyneurosporene to methoxyneurosporene or demethylspheroidene to spheroidene. Also able to produce spirilloxanthin.
Member: Protein CrtK, gene crtK (RCAP_rcc00681), UniProt P17057
  Location: Cell inner membrane; Multi-pass membrane protein

Pathway: spheroidene biosynthesis (carotenoid biosynthesis) in Rhodobacter capsulatus (strain ATCC BAA-309 / NBRC 16581 / SB1003).
